# Histamine signalling
Organism: Homo sapiens
Source: CellChatDB v2

Ligand -> receptor pairs (+ joins subunits):
Hist (made or released through HDC) -> HRH1 (non-protein signaling; PMID 35378699, 10444208)
Hist (made or released through HDC) -> HRH2 (non-protein signaling; PMID 35378699, 10444208)
Hist (made or released through HDC) -> HRH3 (non-protein signaling; PMID 35378699, 10444208)
Hist (made or released through HDC) -> HRH4 (non-protein signaling; PMID 35378699, 10444208)

Ligand-side genes: HDC (Histidine decarboxylase)
Receptor genes: HRH1 (Histamine H1 receptor); HRH2 (Histamine H2 receptor); HRH3 (Histamine H3 receptor); HRH4 (Histamine H4 receptor)